Steroid/androgen synthesis pathway and the sites of inhibition of ketoconazole (keto), abiraterone (abi), TAK-700, TOK-001 and the 5-Alpha-reductase inhibitors (5Alpha-RIs)
Abiraterone and other novel androgen-directed strategies for the treatment of prostate cancer: a new era of hormonal therapies is born. Michael T. Schweizer, et al. Ther Adv Urol. 2012 Aug;4(4):167-178. PMC3398601, F2

Steroid/androgen synthesis pathway and the sites of inhibition of ketoconazole (keto), abiraterone (abi), TAK-700, TOK-001 and the 5-α-reductase inhibitors (5α-RIs). A, androgen pathway; ACTH, adrenocorticotropic hormone; CYP17, cytochrome P450-17; DHEA, dehydroepiandrosterone; DHT, dihydrotestosterone; G, glucocorticoid pathway; M, mineralocorticoid pathway.

Text mining of the figure suggests these Homo sapiens genes: POMC, CYP17A1
